Organism: Homo sapiens
Source: PhosphoSitePlus regulatory sites

Modified sites with a known effect (1):
- T311 phosphorylation: EHAQRAVtKPRYMQW | domain IPK | function: enzymatic activity, induced | PMID 9155020

Protein: ITPKA (inositol-trisphosphate 3-kinase A)
Protein type: Carbohydrate Metabolism - inositol phosphate; EC 2.7.1.127; Kinase, lipid; Motility/polarity/chemotaxis
UniProt: P23677
